GGTI 298
Rattus norvegicus, Comparative Toxicogenomics Database, MeSH C102521

GGTI 298 results in increased expression of mRNA:
- Mbp, Pparg, Sox10 (PMID 20578043)
